conserved hypothetical protein (PA1885)

Organism: Pseudomonas aeruginosa PAO1
Location: Unknown
Specific function: N-acetyltransferase activity